Atp1a3 (MGI:MGI:88107)
GO-CAM causal activity model. Organism: Mus musculus.

Annotated activities:
- Atp1a3 acts causally upstream of or within adult locomotory behavior [PMID 17234593]
- Atp1a3 acts causally upstream of or within ionotropic glutamate receptor signaling pathway [PMID 17234593]
- Atp1a3 acts causally upstream of or within visual learning [PMID 17234593]
- Atp1a3 acts causally upstream of or within memory [PMID 17234593]
- Atp1a3 acts causally upstream of or within response to xenobiotic stimulus [PMID 17234593]
Other statements:
- Atp1a3 (located in cytoplasm (part of blastoderm cell; part of compacted morula)) [PMID 10837135]
- Atp1a3 (located in cytoplasm (part of blastoderm cell; part of embryo)) [PMID 10837135]
- Atp1a3 (located in not plasma membrane (part of blastoderm cell (part of compacted morula))) [PMID 10837135]
- Atp1a3 (located in not plasma membrane (part of blastoderm cell (part of embryo))) [PMID 10837135]
- Atp1a3 (located in nucleus (part of compacted morula; part of blastoderm cell)) [PMID 10837135]
- Atp1a3 (located in nucleus (part of embryo; part of blastoderm cell)) [PMID 10837135]